Hercynine + [Protein]-S-sulfanyl-L-cysteine <=> Ergothioneine + [Protein]-L-cysteine
KEGG reaction R13641

## Equation
Hercynine + [Protein]-S-sulfanyl-L-cysteine <=> Ergothioneine + [Protein]-L-cysteine

## Substrate-product pairs
Ergothioneine / Hercynine (RC01971)

## Pathways
Histidine metabolism (map00340)

## Enzymes
(EC 2.8.1.-)

## Orthologs
hercynine sulfurtransferase (eanB, K28982)

## References
Burn R et al. Anaerobic Origin of Ergothioneine. Angew Chem Int Ed Engl 56:12508-12511 (2017) PMID:28786519
